Left side:
- (2E)-decenoyl-CoA [trans-dec-2-enoyl-CoA(4−)]: CHEBI:61406; formula C31H48N7O17P3S, charge -4; SMILES CCCCCCC/C=C/C(=O)SCCNC(=O)CCNC(=O)[C@H](O)C(C)(C)COP(=O)([O-])OP(=O)([O-])OC[C@H]1O[C@@H](n2cnc3c(N)ncnc32)[C@H](O)[C@@H]1OP(=O)([O-])[O-]
- NADP(+) [NADP(3−)]: CHEBI:58349; formula C21H25N7O17P3, charge -3; SMILES NC(=O)c1ccc[n+]([C@@H]2O[C@H](COP(=O)([O-])OP(=O)([O-])OC[C@H]3O[C@@H](n4cnc5c(N)ncnc54)[C@H](OP(=O)([O-])[O-])[C@@H]3O)[C@@H](O)[C@H]2O)c1
Right side:
- (2E,4Z)-decadienoyl-CoA [(2E,4Z)-deca-2,4-dienoyl-CoA(4−)]: CHEBI:137593; formula C31H46N7O17P3S, charge -4; SMILES CCCCC/C=C\C=C\C(=O)SCCNC(=O)CCNC(=O)[C@H](O)C(C)(C)COP(=O)([O-])OP(=O)([O-])OC[C@H]1O[C@@H](n2cnc3c(N)ncnc32)[C@H](O)[C@@H]1OP(=O)([O-])[O-]
- NADPH [NADPH(4−)]: CHEBI:57783; formula C21H26N7O17P3, charge -4; SMILES NC(=O)C1=CN([C@@H]2O[C@H](COP(=O)([O-])OP(=O)([O-])OC[C@H]3O[C@@H](n4cnc5c(N)ncnc54)[C@H](OP(=O)([O-])[O-])[C@@H]3O)[C@@H](O)[C@H]2O)C=CC1
- H(+) [hydron]: CHEBI:15378; formula H, charge 1; SMILES [H+]
Reaction SMILES (left to right): CCCCCCC/C=C/C(=O)SCCNC(=O)CCNC(=O)[C@H](O)C(C)(C)COP(=O)([O-])OP(=O)([O-])OC[C@H]1O[C@@H](N2C=NC3=C(N)N=CN=C32)[C@H](O)[C@@H]1OP(=O)([O-])[O-].NC(=O)C1=CC=C[N+]([C@@H]2O[C@H](COP(=O)([O-])OP(=O)([O-])OC[C@H]3O[C@@H](N4C=NC5=C4N=CN=C5N)[C@H](OP(=O)([O-])[O-])[C@@H]3O)[C@@H](O)[C@H]2O)=C1>>CCCCC/C=C\C=C\C(=O)SCCNC(=O)CCNC(=O)[C@H](O)C(C)(C)COP(=O)([O-])OP(=O)([O-])OC[C@H]1O[C@@H](N2C=NC3=C2N=CN=C3N)[C@H](O)[C@@H]1OP(=O)([O-])[O-].NC(=O)C1=CN([C@@H]2O[C@H](COP(=O)([O-])OP(=O)([O-])OC[C@H]3O[C@@H](N4C=NC5=C4N=CN=C5N)[C@H](OP(=O)([O-])[O-])[C@@H]3O)[C@@H](O)[C@H]2O)C=CC1.[H+]
Status: approved, chemically balanced.

Enzymes curated in Swiss-Prot (1 proteins, 1 organisms):
- Escherichia coli (strain K12): fadH, 2,4-dienoyl-CoA reductase [(2E)-enoyl-CoA-producing] (P42593; experimental; PMID:6363415)

Literature: PMID:6363415

These participants make up RHEA:53708: (2E)-decenoyl-CoA + NADP(+) = (2E,4Z)-decadienoyl-CoA + NADPH + H(+)
Gene Ontology function: GO:0008670 2,4-dienoyl-CoA reductase (NADPH) activity
Cross-references: EcoCyc DIENOYLCOAREDUCT-RXN; MetaCyc DIENOYLCOAREDUCT-RXN
Specific form of: a (2E,4Z)-dienoyl-CoA + NADPH + H(+) = a 4,5-saturated-(2E)-enoyl-CoA + NADP(+) (RHEA:45232)
